# Ntsr1-Oprk1 complex
Organism: Rattus norvegicus
Source: CORUM 5.0

Subunits:
1. Ntsr1
2. Oprk1